decamethonium
Telescopium telescopium, Comparative Toxicogenomics Database, MeSH C033019

Effects on cell and tissue processes:
- decamethonium results in decreased xenobiotic metabolic process, in Bodily Secretions (PMID 26034680)
- [decamethonium results in decreased xenobiotic metabolic process] which results in increased acetylation of 4-Aminobenzoic Acid, in Bodily Secretions (PMID 26034680)
